Reaction: O-[S-(13Z-dotriacontenoylpantetheine)-4'-phosphoryl]-L-serine residue + H(+) + a malonyl-[acp] = O-[S-3-oxo-(15Z-tetratriacontenoylpantetheine)-4'-phosphoryl]-L-serine residue + CO2 + a soluble [acyl-carrier protein]
Mass and charge balanced.

The same reaction in each source database:
- MetaCyc: a cis-delta13-C32:1-[acp] + a malonyl-[acp] + H+ => a cis-delta15-3-oxo-C34:1-[acp] + a soluble [acyl-carrier protein] + CO2

Names: cis-delta15-3-oxo-C34:1-[acyl-carrier protein] synthase; meromycolic acid 3-oxoacyl-(acyl carrier protein) synthase I
EC numbers: 2.3.1.293 (meromycolic acid 3-oxoacyl-(acyl carrier protein) synthase I)
Source identifiers: MetaCyc RXN1G-324
MetaNetX MNXR123541
